Pathway figure: Polyomavirus life cycle and extracellular vesicle formation
Paper: Evidence of the Mechanism by Which Polyomaviruses Exploit the Extracellular Vesicle Delivery System during Infection. Simone Giannecchini. Viruses. 2020 Jun;12(6):585. PMC7354590, F1
Automatic matches of the figure's words to Homo sapiens gene names (unchecked): KY, C5, GML

Caption: Polyomavirus life cycle and extracellular vesicle formation. Polyomavirus (PyV) infection starts with receptor-mediated interactions with specific receptors (1). Then, receptor-mediated endocytosis occurs mainly by internalization through caveosomes that traffic through the cytoplasm using a microtubule network to the late endosome before being delivered to the endoplasmic reticulum (ER) (2–3). JCPyV is internalized through clathrin-coated vesicles. In the ER, virions benefit from chaperones, disulfide isomerases, and reductases, which facilitate partial capsid uncoating (3). The viral genome is then transported into the nucleus via the nuclear pore complex (4). Expression of early genes occurs, and the proteins are translocated into the nucleus, where they serve to initiate viral DNA replication (5–6). Late genes are then expressed (7). Late proteins are translocated into the nucleus, where they self-assemble to form capsids into which newly synthetized viral DNA is packaged (8). During viral expression, PyVs also encode microRNAs involved in the regulation of early viral gene expression and target host factors. Progeny virions are mainly released from infected cells after cell lysis (9). However, a small fraction of progeny virions may also be released into the extracellular environment through nonlytic egress, which depends on the cellular secretion pathway generating extracellular vesicles (10). EVs are formed either (a–b) as early endosomes that accumulate intraluminal vesicles within the lumen of multivesicular bodies (MVBs) that fuse with the plasma membrane to release exosomes or (c) by budding of the plasma membrane (microvesicles). Early endosomes can fuse with lysosome to fulfill the degradation pathway (d).
